Pathway: N(7)-methylguanine-tRNA biosynthesis
Organism: Shewanella piezotolerans (strain WP3 / JCM 13877)

Class: tRNA modification

Member: tRNA (guanine-N(7)-)-methyltransferase, gene trmB (swp_3686), UniProt B8CS82, EC 2.1.1.33
  guanosine(46) in tRNA + S-adenosyl-L-methionine = N(7)-methylguanosine(46) in tRNA + S-adenosyl-L-homocysteine [RHEA:42708]
  Function: Catalyzes the formation of N(7)-methylguanine at position 46 (m7G46) in tRNA.
  Evidence for the pathway: by sequence model
